tetraprenyl-beta-curcumene synthase
EC 4.2.3.130
Class: Lyases > Carbon-oxygen lyases > Acting on phosphates
Systematic name: all-trans-heptaprenyl-diphosphate diphosphate-lyase (cyclizing, tetraprenyl-beta-curcumene-forming)
Also called: ytpB (gene name)

## Reaction
all-trans-heptaprenyl diphosphate = tetraprenyl-beta-curcumene + diphosphate

## Reactions in KEGG
all-trans-Heptaprenyl diphosphate <=> Tetraprenyl-beta-curcumene + Diphosphate (R10009)

## Substrates
all-trans-heptaprenyl diphosphate

## Products
tetraprenyl-beta-curcumene; diphosphate

## Comment
Isolated from Bacillus subtilis. This sesquarterpene is present in a number of Bacillus species.

## Orthologs
tetraprenyl-beta-curcumene synthase (ytpB, K16188)

## History
EC 4.2.3.130 created 2012

## References
Sato T et al. Sesquarterpenes (C35 terpenes) biosynthesized via the cyclization of a linear C35 isoprenoid by a tetraprenyl-beta-curcumene synthase and a tetraprenyl-beta-curcumene cyclase: identification of a new terpene cyclase. J Am Chem Soc 133:9734-7 (2011) PMID:21627333
